Inhibition of Host mRNA Processing and RNA Silencing

Organism: Homo sapiens
Source: Reactome R-HSA-168315; GO: symbiont-mediated suppression of host mRNA processing (GO:0039524)

Part of: NS1 Mediated Effects on Host Pathways

The Influenza Virus NS1 protein inhibits the cleavage and polyadenylation specificity factor CPSF and the PABII components of the host cell 3' end processing machinery, preventing efficient 3' end processing of host pre-mRNAs. NS1 also inhibits the splicing of pre-mRNAs, resulting in their retention within the host cell nucleus.
Evidence (PubMed): 8313914, 7958859, 10205180

Steps (the source gives no order):

Step 1. Binding of NS1 to cleavage and host polyadenylation specificity factor (CPSF)
Influenza virus's non-structural protein (NS1) binds to the host cell's cleavage and host polyadenylation specificity factor (CPSF), inhibiting the ability of CPSF to bind to pre-mRNAs and thus preventing efficient 3' end processing and export of host cell mRNAs out of the nucleus.
Equation: NS1 Homodimer + CPSF4 -> CPSF:NS1 Complex
Takes place in: nucleoplasm
Where:
  NS1 Homodimer = complex of 2 NS1
  CPSF:NS1 Complex = complex of NS1 Homodimer, CPSF4
Evidence (PubMed): 9986787, 12667806, 9651582, 11421366

Step 2. Binding of NS1 to poly(A)-binding protein II (PABII)
The influenza virus non-structural protein 1 (NS1) binds to the host cell's poly(A)-binding protein II (PABII) thus preventing PABII from properly extending the poly-A tail of pre-mRNA within the host cell nucleus. These pre-mRNAs are then prevented from exiting the nucleus.
Equation: NS1 Homodimer + PABPN1 -> NS1:PAB II Complex
Takes place in: nucleoplasm
Where:
  NS1:PAB II Complex = complex of NS1 Homodimer, PABPN1
Evidence (PubMed): 10205180

Participating genes (2): CPSF4, PABPN1
Influenza A virus (A/Puerto Rico/8/1934(H1N1)) genes: NS